Text mining of the figure suggests these Homo sapiens genes: PLAUR, PPP1R15A, IRF1, CXCL2, DUOX2, CD14, LTF, NFKBID, NR4A3, EREG, THBS1, RGS16, TLR4, NLRP3, APC, STAT1, GDF15, ADM, RGS1, CXCL9, TREM1, GBP4, GBP2, SERPINE1, LMNB1, CD40, PHLDA1, IL1R2

Caption: Pathway analysis of the gene-to-gene networks of TLR3, TLR4, and poly(I·C) in mice immunized with UV-V after SARS-CoV challenge. Direct comparison of gene expression profiles in CD11b+ cells isolated from the lungs of UV-V- and UV-V+TLR-immunized mice. (A and D) FACS analysis of enriched populations of CD11b+ lung cells in UV-V-immunized (A) or UV-V+TLR-immunized (D) mice. Cells were prepared as described in Materials and Methods. (B and E) Conventional Giemsa staining of cytospins from populations of CD11b+ lung cells in UV-V-immunized (B) or UV-V+TLR-immunized (E) mice (magnification, ×100). (C and F) Diagram showing the pathways of TLR3 and TLR4 signaling. Genes shown in red were upregulated, and those in green were downregulated. Several genes downstream of TLR3 and TLR4 signaling were upregulated in UV-V-immunized mice (C) compared with expression in UV-V+TLR-immunized mice (F). We overlaid gene expression data on the formed network by using Ingenuity Pathway Analysis software.
Paper: Effects of Toll-Like Receptor Stimulation on Eosinophilic Infiltration in Lungs of BALB/c Mice Immunized with UV-Inactivated Severe Acute Respiratory Syndrome-Related Coronavirus Vaccine. Naoko Iwata-Yoshikawa, et al. J Virol. 2014 Aug;88(15):8597-8614. PMC4135953, F10
Pathway figure: The gene-to-gene networks of TLR3, TLR4, and poly(I·C) in mice immunized with UV-V after SARS-CoV challenge
